Organism: Mycolicibacterium smegmatis (strain ATCC 700084 / mc(2)155) (Mycobacterium smegmatis)

Member: Bifunctional protein GlmU, gene glmU (MSMEG_5426), UniProt A0R3C7, EC 2.7.7.23, 2.3.1.157
  alpha-D-glucosamine 1-phosphate + acetyl-CoA = N-acetyl-alpha-D-glucosamine 1-phosphate + CoA + H(+) [RHEA:13725]
  N-acetyl-alpha-D-glucosamine 1-phosphate + UTP + H(+) = UDP-N-acetyl-alpha-D-glucosamine + diphosphate [RHEA:13509]
  Cofactors: Mg(2+)
  Location: Cytoplasm
  Evidence for the pathway: by sequence model

Pathway: LPS lipid A biosynthesis (bacterial outer membrane biogenesis) in Mycolicibacterium smegmatis (strain ATCC 700084 / mc(2)155) (Mycobacterium smegmatis).
